# cocaine esterase
KEGG ortholog K21017
Symbol: cocE
EC: 3.1.1.84

## Functional classification
- KEGG Orthology (KO) > Not Included in Pathway or Brite > Unclassified: metabolism > Enzymes with EC numbers
- Enzymes > 3. Hydrolases > 3.1  Acting on ester bonds > 3.1.1  Carboxylic-ester hydrolases > 3.1.1.84  cocaine esterase

## Cross-references
- COG: COG2936

## References
- Bresler MM et al. Gene cloning and nucleotide sequencing and properties of a cocaine esterase from Rhodococcus sp. strain MB1. Appl Environ Microbiol 66:904-8 (2000) doi:10.1128/AEM.66.3.904-908.2000
